Pathway figure: Disease model (ovals) interacts with the clinical pathway (rectangles)
Paper: Cost-Effectiveness of Surveillance Scanning Strategies after Curative Treatment of Non–Small-Cell Lung Cancer. Henri B. Wolff, et al. Med Decis Making. 2021 Feb;41(2):153-164. PMC7879224, F1

Caption: The disease model (ovals) interacts with the clinical pathway (rectangles). Death states are shown with triangles. This combination determines the timing of detection on a scan or symptomatic detection of metastases and second primary tumors. There are 4 parallel chains that operate simultaneously: 1) recurrences of the primary tumor, 2) the hazard of developing a second primary tumor (SPLC), 3) the hazard of becoming ineligible for surgery or chemotherapy, and 4) the hazard of death from other causes (DOC). As a result, patients can for instance simultaneously have recurrences, and a second primary tumor, and be untreatable. Patients can also die of cancer (DOD), or from the treatment (excess mortality). Death states are mutually exclusive. Example life histories are shown in Appendix 1.1.
